Prostanoid biosynthesis and response pathway
Prostanoid signaling: dual role for prostaglandin E2 in neurotoxicity. Dejan Milatovic, et al. Neurotoxicology. ;32(3):312-319. PMC3090136, F1

Prostanoid biosynthesis and response pathway. Arachidonic acid is metabolized by cyclooxygenases to the unstable endoperoxide PGH2, the common precursor for the prostaglandins and tromboxane. Prostaglandins F2α, D2, I2, E2 and tromboxane A2, generated by individual prostaglandin synthase enzymes, elicit their biological effects by activating G protein-coupled receptors. EP receptors mediate both neurodegenerative and neuroprotective effects in models of brain injury.

Text mining of the figure suggests these Homo sapiens genes: MT-CO2, MT-CO1, PGD, PGF
Text mining of the figure suggests these Mus musculus genes: mt-Co2, mt-Co1, Pgd, Pgf, tp
